Regulator: tRNA(Thr)
Type: small molecule
Organism: Homo sapiens
Identifier: CHEBI:29180

Targets:
- tRNA(Thr) (small molecule) up-regulates the quantity of Thr-tRNA(Thr) (small molecule) as its precursor. PMID 25824639